Pathway figure: Upon binding of insulin, the IR undergoes autophosphorylation which enables the receptor to have a kinase activity and phosphorylates various cytoplasmic substrates, such as IRSs
Paper: New Target Genes for the Peroxisome Proliferator-Activated Receptor-γ (PPARγ) Antitumour Activity: Perspectives from the Insulin Receptor. Daniela P. Foti, et al. PPAR Res. 2009;2009:571365. PMC2705764, F1

Caption: Upon binding of insulin, the IR undergoes autophosphorylation which enables the receptor to have a kinase activity and phosphorylates various cytoplasmic substrates, such as IRSs. From this point, signaling proceeds via a variety of signaling pathways (i.e., PI3K signaling pathway, Ras and MAP kinase cascade) that are responsible for the metabolic, growth-promoting and mitogenic effects of insulin.
